MNXR171302: 4-amino-4-deoxychorismate mutase

Reaction: 4-amino-4-deoxychorismate = 4-amino-4-deoxyprephenate
Mass and charge balanced.
Compounds:
- 4-amino-4-deoxychorismate (MNXM1458; chebi:58406), C10H10NO5, charge -1, SMILES C=C(O[C@@H]1C=C(C(=O)[O-])C=C[C@H]1[NH3+])C(=O)[O-]
- 4-amino-4-deoxyprephenate (MNXM746952; chebi:143070), C10H10NO5, charge -1, SMILES [NH3+][C@H]1C=C[C@@](CC(=O)C(=O)[O-])(C(=O)[O-])C=C1
EC numbers: 5.4.99.67 (4-amino-4-deoxychorismate mutase)

The same reaction in each source database:
- MetaCyc RXN-20192: 4-amino-4-deoxychorismate <=> 4-amino-4-deoxyprephenate
- Rhea 59376: 4-amino-4-deoxychorismate = 4-amino-4-deoxyprephenate
